sulfosungeidine F = sungeidine A + sulfate + H(+)
Rhea reaction RHEA:79731

Left side:
- sulfosungeidine F: CHEBI:230528; formula C30H20NO7S2, charge -1; SMILES CC1=CC(=O)[C@H]2c3cccc4c3[C@H]3[C@@H]1[C@@H]2CN3c1ccc2c3c(c5c(c-4c13)C=C[C@@H](O)[C@@H]5OS(=O)(=O)[O-])SC2=O
Right side:
- sungeidine A: CHEBI:220866; formula C30H19NO3S, charge 0; SMILES CC1=CC(=O)[C@H]2c3cccc4c3[C@H]3[C@@H]1[C@@H]2CN3c1ccc2c3c(c5cc(O)ccc5c-4c13)SC2=O
- sulfate: CHEBI:16189; formula O4S, charge -2; SMILES O=S(=O)([O-])[O-]
- H(+) [hydron]: CHEBI:15378; formula H, charge 1; SMILES [H+]
Reaction SMILES (left to right): C/C1=C/C(=O)[C@H]2C3=CC=CC4=C3[C@H]3[C@@H]1[C@@H]2CN3C1=C2C4=C3C=C[C@@H](O)[C@H](OS(=O)(=O)[O-])C3=C3SC(=O)C(=C32)C=C1>>C/C1=C/C(=O)[C@H]2C3=CC=CC4=C3[C@H]3[C@@H]1[C@@H]2CN3C1=CC=C2C(=O)SC3=C2C1=C4C1=CC=C(O)C=C13.O=S(=O)([O-])[O-].[H+]
Status: approved, chemically balanced.
Comment: This reaction can occur spontaneously.

Literature: PMID:38621346, PMID:31922407
